Organisms with evidence: Arabidopsis thaliana
Source: PlantCyc 17.0

Reaction steps:
1. D-myo-inositol (1,4,5)-trisphosphate + ATP => H+ + D-myo-inositol (1,4,5,6)-tetrakisphosphate + ADP (EC 2.7.1.151)
   enzyme: polyphosphate 6-kinase [Arabidopsis thaliana], encoded by IPK2β (AT5G61760); evidence: PMID 16107538, 12226109. Note: The Arabidopsis thaliana gene IPK2β encodes a protein with inositol polyphosphate 6-/3-/5-kinase activity. AtIpk2β's 6-/3-kinase activity is predominant, and this enzyme was shown to convert Ins(1,4,5)P3 to Ins(1,3,4,5,6)P5, predominantly via an Ins(1,4,5,6)P4 intermediate. This enzyme was also shown to display a novel 5-kinase activity towards Ins(1,3,4,6)P4 and Ins(1,2,3,4,6)P5. The protein was recombinantly expressed in E.coli and purified to test its substrate specificity. The enzyme was also shown to restore inositol polyphosphate production and the temperature-sensitive growth of ipk2Δ yeast mutant lacking but not that of yeast mutants ipk1Δ or kcs1Δ.
   enzyme: polyphosphate 6-kinase [Arabidopsis thaliana], encoded by IPK2α (AT5G07370); evidence: PMID 16107538, 12226109. Note: The Arabidopsis thaliana gene IPK2α encodes a protein with inositol polyphosphate 6-/3-/5-kinase activity. AtIpk2α 6-/3-kinase activity is predominant, and this enzyme was shown to convert Ins(1,4,5)P3 to Ins(1,3,4,5,6)P5, predominantly via an Ins(1,4,5,6)P4 intermediate. This enzyme was also shown to display a novel 5-kinase activity towards Ins(1,3,4,6)P4 and Ins(1,2,3,4,6)P5. The protein was recombinantly expressed in E.coli and purified to test its substrate specificity. The enzyme was also shown to restore inositol polyphosphate production and the temperature-sensitive growth of ipk2Δ yeast mutant lacking but not that of yeast mutants ipk1Δ or kcs1Δ.
2. D-myo-inositol (1,4,5,6)-tetrakisphosphate + ATP => H+ + D-myo-inositol 1,3,4,5,6-pentakisphosphate + ADP (EC 2.7.1.151)
   enzyme: polyphosphate 3-kinase [Arabidopsis thaliana], encoded by IPK2β (AT5G61760); evidence: PMID 16107538, 12226109. Note: The Arabidopsis thaliana gene IPK2β encodes a protein with inositol polyphosphate 6-/3-/5-kinase activity. AtIpk2β's 6-/3-kinase activity is predominant, and this enzyme was shown to convert Ins(1,4,5)P3 to Ins(1,3,4,5,6)P5, predominantly via an Ins(1,4,5,6)P4 intermediate. This enzyme was also shown to display a novel 5-kinase activity towards Ins(1,3,4,6)P4 and Ins(1,2,3,4,6)P5. The protein was recombinantly expressed in E.coli and purified to test its substrate specificity. The enzyme was also shown to restore inositol polyphosphate production and the temperature-sensitive growth of ipk2Δ yeast mutant lacking but not that of yeast mutants ipk1Δ or kcs1Δ.
   enzyme: polyphosphate 3-kinase [Arabidopsis thaliana], encoded by IPK2α (AT5G07370); evidence: PMID 16107538, 12226109. Note: The Arabidopsis thaliana gene IPK2α encodes a protein with inositol polyphosphate 6-/3-/5-kinase activity. AtIpk2α 6-/3-kinase activity is predominant, and this enzyme was shown to convert Ins(1,4,5)P3 to Ins(1,3,4,5,6)P5, predominantly via an Ins(1,4,5,6)P4 intermediate. This enzyme was also shown to display a novel 5-kinase activity towards Ins(1,3,4,6)P4 and Ins(1,2,3,4,6)P5. The protein was recombinantly expressed in E.coli and purified to test its substrate specificity. The enzyme was also shown to restore inositol polyphosphate production and the temperature-sensitive growth of ipk2Δ yeast mutant lacking but not that of yeast mutants ipk1Δ or kcs1Δ.
3. ATP + D-myo-inositol 1,3,4,5,6-pentakisphosphate => ADP + phytate + H+ (EC 2.7.1.158)
   enzyme: polyphosphate 2-kinase [Arabidopsis thaliana], encoded by IPK1 (AT5G42810); evidence: PMID 16107538. Note: The Arabidopsis thaliana gene IPK1 encodes a protein with inositol polyphosphate 2-kinase activity. AtIpk1 was recombinantly expressed in E.coli and purified to test its substrate specificity. In the Arabidopsis thaliana atipk1-1 mutants containing a T-DNA insertion in the IPK1 gene, seed phytate (InsP6) levels are reduced by 83% of that of wild-type Arabidopsis plants. Interestingly, the levels of InsP6 precursors (InsP4 and InsP5) increased significantly leading to the production of a total amount of IPs similar to that of wild-type.
   enzyme: Ins(1,3,4,5,6)P5 2-kinase [Glycine max], gene not recorded; inhibited by potassium chloride, Ca2+; evidence: PMID 7961779. Note: This enzyme catalyzes the preferential conversion of Ins(1,3,4,5,6)P5 to InsP6 but can also utilize Ins(1,4,5,6)P4 as substrate. Mg2+ was shown to be essential yielding maximum activity at 4 mM. KCl acts as a strong inhibitor at 200 mM, although preliminary experiments showed that 50 mM gave optimal activity. This enzyme was purified from extracts of immature soybean seeds.
4. D-myo-inositol (1,4,5,6)-tetrakisphosphate + ATP => H+ + D-myo-inositol (1,2,4,5,6)-pentakisphosphate + ADP (EC 2.7.1)
   enzyme: polyphosphate 2-kinase [Arabidopsis thaliana], encoded by IPK1 (AT5G42810); evidence: PMID 16107538. Note: The Arabidopsis thaliana gene IPK1 encodes a protein with inositol polyphosphate 2-kinase activity. AtIpk1 was recombinantly expressed in E.coli and purified to test its substrate specificity. In the Arabidopsis thaliana atipk1-1 mutants containing a T-DNA insertion in the IPK1 gene, seed phytate (InsP6) levels are reduced by 83% of that of wild-type Arabidopsis plants. Interestingly, the levels of InsP6 precursors (InsP4 and InsP5) increased significantly leading to the production of a total amount of IPs similar to that of wild-type.
   enzyme: Ins(1,4,5,6)P4 2-kinase [Glycine max], gene not recorded; evidence: PMID 7961779. Note: This enzyme catalyzes the preferential conversion of Ins(1,3,4,5,6)P5 to InsP6 but can also utilize Ins(1,4,5,6)P4 as substrate. Mg2+ was shown to be essential yielding maximum activity at 4 mM. KCl acts as a strong inhibitor at 200 mM, although preliminary experiments showed that 50 mM gave optimal activity. This enzyme was purified from extracts of immature soybean seeds.
   follows step 1

Genes (3): IPK2β, IPK2α, IPK1

Pathway name: lipid-dependent phytate biosynthesis I (via Ins(1,4,5)P₃)

Identifier: PWY-4541
Pathway class: Cyclitol Degradation; Cyclitols Biosynthesis
Part of: superpathway of lipid-dependent phytate biosynthesis
Linked pathways: D-myo-inositol 1,3,4,5,6-pentakisphosphate -> lipid-dependent phytate biosynthesis II (via Ins(1,3,4)P₃); D-myo-inositol (1,4,5)-trisphosphate -> phospholipases
Expected taxonomic range: Viridiplantae
References: PMID 16107538, 15700415, 14568069

Summary:
General Information: Phytate (phytic acid) is the most abundant myo-inositol phosphate (hexakisphosphate) in plant cells. Phytate serves as a storage form of myo-inositol, phosphate and mineral nutrients for utilization during seed germination and seedling growth. It is deposited within single-membrane storage organelles referred to as protein bodies and is usually present as mixed complexes with minerals (K+, Mg2+, Ca2+, Fe2+, Zn2+) known as phytin [PMID 11590064, 8744268]. Up to 80% of the total seed phosphorus is stored in phytin [PMID 15700415]. Although phytate is found in large quantities in seeds, it is also present in other plant tissues and organs such as pollen, roots, tuber and turions (for review see [PMID 14568069]). The potential of phytate to form very stable complexes with mineral and proteins confers upon this molecule its notorious antinutritional properties. Humans and monogastric animals lack the hydrolytic phytases in their digestive tract. Therefore, the high concentrations of phytate in food grains and its ability to chelate mineral cations compromise mineral absorption. Undigested phytate in animal waste also contributes to eutrophication and environmental phosphorus pollution [PMID 11590064, 11906835]. Currently, little is known of the biosynthesis of phytate. There appears to be several routes of synthesis: a lipid-dependent route which uses Ins(1,4,5)P3 produced from phosphatidylinositol 4,5-biphosphate hydrolysis by phospholipase C (see phospholipases), and a lipid-independent route relying on the phosphorylation of myo-inositol or Ins(3)P. This Pathway in Plants: In this pathway, phytate is obtained from the successive phosphorylation of Ins(1,4,5)P3. This latter compound is released from PtdIns(4,5)P2 (phosphatidylinositol 4,5-biphosphate) by the action of a specific phospholipase C. The following phosphorylation steps are catalyzed by two enzymes: an Ins(1,4,5)P3 3-/5-/6-kinase, which in Arabidopsis thaliana is encoded by two genes, AtIPK2α andAtIPK2β; and an inositol polyphosphate 2-kinase, encoded by the Arabidopsis AtIPK1 gene. All of these proteins can catalyze the conversion of several inositol phosphates.
